Current Concepts of Vitiligo Immunopathogenesis
Current Concepts of Vitiligo Immunopathogenesis. Nika Hlača, et al. Biomedicines. 2022 Jul;10(7):1639. PMC9313271, F1

Main effector cells and signaling pathways in the initial stage of vitiligo. Vitiligo immunopathogenesis is characterized by a complex inflammatory cascade that is initiated by innate immune cells (DCs, NK cells, and ILC-1 cells) which recognize signals from stressed melanocytes (DAMPs and PAMPs). Following activation, innate immune cells begin to produce IFN-γ, which activates JAK/STAT pathway and causes keratinocytes to produce the chemokines CXCL9 and CXCL10. These chemokines are in responsible for recruiting CD8+ cells to the skin via the CXCR3 receptor, where the effector phase of the anti-melanocyte immune response occurs. CD8+ lymphocytes are an additional source of IFN-γ as well as the cytolytic molecules perforin and granzyme-B, capable of inducing melanocyte apoptosis. Furthermore, CXCL10 can induce melanocyte apoptosis via CXCR3B. CXCL9, CXC chemokine ligand 9; CXCL10, CXC chemokine ligand 10; CXCR3, chemokine receptor type 3; DAMP, damage-associated molecular pattern; DCs, dendritic cells; ER; endoplasmic reticulum; IFN-γ, interferon-γ; ILC-1, group 1 innate lymphoid cell; JAK, Janus kinase; NKs, natural killer cells; PAMP, pathogen-associated molecular patterns; ROS, reactive oxygen species; STAT1, signal transducer and activator of transcription 1.

Possible Homo sapiens genes, matched automatically to the figure's text: CXCR3, CXCL9, CXCL10, JAK2
Possible Mus musculus genes, matched automatically to the figure's text: Cxcr3, Cxcl9, Cxcl10, Jak2
